Selenocysteinyl-tRNA(Sec) biosynthesis in Pseudarthrobacter chlorophenolicus (strain ATCC 700700 / DSM 12829 / CIP 107037 / JCM 12360 / KCTC 9906 / NCIMB 13794 / A6) (Arthrobacter chlorophenolicus)

Class: Aminoacyl-tRNA biosynthesis

Sub-pathway: L-seryl-tRNA(Sec) from L-serine and tRNA(Sec)
Step 1 of 1: Serine--tRNA ligase, gene serS (Achl_0285), UniProt B8H9Q1, EC 6.1.1.11
  tRNA(Ser) + L-serine + ATP = L-seryl-tRNA(Ser) + AMP + diphosphate + H(+) [RHEA:12292]
  tRNA(Sec) + L-serine + ATP = L-seryl-tRNA(Sec) + AMP + diphosphate + H(+) [RHEA:42580]
  Location: Cytoplasm
  Function: Catalyzes the attachment of serine to tRNA(Ser). Is also able to aminoacylate tRNA(Sec) with serine, to form the misacylated tRNA L-seryl-tRNA(Sec), which will be further converted into selenocysteinyl-tRNA(Sec).
  Evidence for the pathway: by sequence model
